G02047 + 2 UDP-N-acetyl-D-glucosamine <=> G06302 + 2 UDP
KEGG reaction R07131

[Equation]
G02047 + 2 UDP-N-acetyl-D-glucosamine <=> G06302 + 2 UDP

[Enzymes]
- (EC 2.4.1.-)

[Orthologs]
- alpha 1,4-N-acetylglucosaminyltransferase (A4GNT, K08251): human A4GNT
